# ANKRD37
Organism: Homo sapiens
Identifier: Q7Z713
Protein name: Ankyrin repeat domain-containing protein 37

Regulation collected from pathway and interaction resources:
- HIF1A (Hypoxia-inducible factor 1-alpha) induces transcription of ANKRD37 [DoRothEA-A, HTRIdb, IntAct, JASPAR, PAZAR, DoRothEA confidence A; PMID 19828020, 23746844]
- AR (Androgen receptor) regulates transcription of ANKRD37 [HTRIdb; PMID 20610535]
- BRD4 (Bromodomain-containing protein 4) induces transcription of ANKRD37 [IntAct; PMID 23746844]
- FOXP3 (Forkhead box protein P3) regulates transcription of ANKRD37 [HTRIdb; PMID 20554955]
- MED1 (Mediator of RNA polymerase II transcription subunit 1) induces transcription of ANKRD37 [IntAct; PMID 23746844]
- MED26 (Mediator of RNA polymerase II transcription subunit 26) induces transcription of ANKRD37 [IntAct; PMID 23746844]

Intercellular roles and location: intracellular